Relations of Homo sapiens ZRANB2-AS1 in Comparative Toxicogenomics Database, through Pathway Commons

ZRANB2-AS1 is affected by aflatoxin B1 [PMID 30157460]; sodium arsenite [PMID 34032870].